EC 2.5.1.B25: 2,7-dihydroxynaphthalene 3-dimethylallyltransferase (BRENDA)
Reaction: dimethylallyl diphosphate + 2,7-dihydroxynaphthalene = diphosphate + 2,7-dihydroxy-3-dimethylallylnaphthalene
Class: Transferases > Transferring alkyl or aryl groups, other than methyl groups > Transferring alkyl or aryl groups, other than methyl groups (only sub-subclass identified to date)
Synonyms: PtfAt, PtfBf, PtfSs

Protein in Aspergillus terreus: ptf (Q0CZR3) [Haug-Schifferdecker 2010]
Reaction and mechanism in Aspergillus terreus: dimethylallyl diphosphate + 2,7-dihydroxynaphthalene = diphosphate + 2,7-dihydroxy-3-dimethylallylnaphthalene (Friedel-Crafts alkylation) [Haug-Schifferdecker 2010]
Substrates and products in Aspergillus terreus: dimethylallyl diphosphate + 2,7-dihydroxynaphthalene -> diphosphate + 2,7-dihydroxy-3-dimethylallylnaphthalene (the enzyme is specific for dimethylallyl diphosphate. No activity with geranyl diphosphate or isopentenyl diphosphate) [Haug-Schifferdecker 2010]; significantly lower level of prenylation activity with dihydrophenazine-1-carboxylic acid as aromatic substrate, and only traces of products are detected with aspulvinone E, flaviolin, or 4-hydroxybenzoic acid. No product is formed with L-tryptophan, L-tyrosine, or 4-hydroxyphenylpyruvate [Haug-Schifferdecker 2010]
Metals and ions in Aspergillus terreus: Mg2+ (addition of MgCl2 to the incubation mixture increases the reaction velocity. The optimal concentration of MgCl2 is 10 mM, leading to a 2.4-fold increase of product formation. The enzyme shows catalytic activity in the complete absence of Mg2+ or any other divalent cation) [Haug-Schifferdecker 2010]
Inhibitors (-) in Aspergillus terreus: 2,7-dihydroxynaphthalene (20 mM, almost complete inhibition) [Haug-Schifferdecker 2010]
KM in Aspergillus terreus: 0.324 mM for 2,7-dihydroxynaphthalene (pH 8.7, 30°C) [Haug-Schifferdecker 2010]; 0.325 mM for dimethylallyl diphosphate (pH 8.7, 30°C) [Haug-Schifferdecker 2010]
kcat in Aspergillus terreus: 0.026 s-1 for dimethylallyl diphosphate (pH 8.7, 30°C) [Haug-Schifferdecker 2010]; 0.026 s-1 for 2,7-dihydroxynaphthalene (pH 8.7, 30°C) [Haug-Schifferdecker 2010]
kcat/KM in Aspergillus terreus: 0.08 mM-1 s-1 for dimethylallyl diphosphate (pH 8.7, 30°C) [Haug-Schifferdecker 2010]; 0.08 mM-1 s-1 for 2,7-dihydroxynaphthalene (pH 8.7, 30°C) [Haug-Schifferdecker 2010]
pH optimum in Aspergillus terreus: 8.7 [Haug-Schifferdecker 2010]
pH range in Aspergillus terreus: 8.1-9.4 (pH 8.1: about 50% of maximal activity, pH 9.4: about 50% of maximal activity) [Haug-Schifferdecker 2010]
Temperature optimum in Aspergillus terreus: 30 °C (assay at) [Haug-Schifferdecker 2010]
Storage in Aspergillus terreus: -80°C, 2 months, less than 5% loss of activity [Haug-Schifferdecker 2010]
Cloning in Aspergillus terreus: expression in Escherichia coli as a His8-tagged protein [Haug-Schifferdecker 2010]
Names used in Aspergillus terreus: PtfAt [Haug-Schifferdecker 2010]

Protein in Sclerotinia sclerotiorum: studied in [Haug-Schifferdecker 2010]
Substrates and products in Sclerotinia sclerotiorum: dimethylallyl diphosphate + 2,7-dihydroxynaphthalene -> diphosphate + 2,7-dihydroxy-3-dimethylallylnaphthalene (the enzyme is specific for dimethylallyl diphosphate. No activity with geranyl diphosphate or isopentenyl diphosphate) [Haug-Schifferdecker 2010]; significantly lower level of prenylation activity with dihydrophenazine-1-carboxylic acid as aromatic substrate, and only traces of products are detected with aspulvinone E, flaviolin, or 4-hydroxybenzoic acid. No product is formed with L-tryptophan, L-tyrosine, or 4-hydroxyphenylpyruvate [Haug-Schifferdecker 2010]
Metals and ions in Sclerotinia sclerotiorum: Mg2+ (the enzyme is active in the absence of Mg2+, but addition of 10 mM MgCl2 increases reaction velocity by a factor of 2.6) [Haug-Schifferdecker 2010]
Inhibitors (-) in Sclerotinia sclerotiorum: 2,7-dihydroxynaphthalene (20 mM, almost complete inhibition) [Haug-Schifferdecker 2010]
KM in Sclerotinia sclerotiorum: 0.59 mM for 2,7-dihydroxynaphthalene (pH 8.7, 30°C) [Haug-Schifferdecker 2010]; 1.232 mM for dimethylallyl diphosphate (pH 8.7, 30°C) [Haug-Schifferdecker 2010]
kcat/KM in Sclerotinia sclerotiorum: 0.022 mM-1 s-1 for dimethylallyl diphosphate (pH 8.7, 30°C) [Haug-Schifferdecker 2010]; 0.022 mM-1 s-1 for 2,7-dihydroxynaphthalene (pH 8.7, 30°C) [Haug-Schifferdecker 2010]
Temperature optimum in Sclerotinia sclerotiorum: 30 °C (assay at) [Haug-Schifferdecker 2010]
Cloning in Sclerotinia sclerotiorum: expression in Escherichia coli as a His8-tagged protein [Haug-Schifferdecker 2010]
Names used in Sclerotinia sclerotiorum: PtfSs [Haug-Schifferdecker 2010]

Protein in Botrytis cinerea: studied in [Haug-Schifferdecker 2010]
Substrates and products in Botrytis cinerea: dimethylallyl diphosphate + 2,7-dihydroxynaphthalene -> diphosphate + 2,7-dihydroxy-3-dimethylallylnaphthalene (the enzyme is specific for dimethylallyl diphosphate. No activity with geranyl diphosphate or isopentenyl diphosphate) [Haug-Schifferdecker 2010]; significantly lower level of prenylation activity with dihydrophenazine-1-carboxylic acid or 4-hydroxybenzoate as aromatic substrate, and only traces of products are detected with aspulvinone E, flaviolin. No product is formed with L-tryptophan, L-tyrosine, or 4-hydroxyphenylpyruvate [Haug-Schifferdecker 2010]
Metals and ions in Botrytis cinerea: Mg2+ (the enzyme is active in the absence of Mg2+, but addition of 10 mM MgCl2 increases reaction velocity by a factor of 2.6) [Haug-Schifferdecker 2010]
KM in Botrytis cinerea: 0.996 mM for 2,7-dihydroxynaphthalene (pH 8.7, 30°C) [Haug-Schifferdecker 2010]; 1.01 mM for dimethylallyl diphosphate (pH 8.7, 30°C) [Haug-Schifferdecker 2010]
kcat/KM in Botrytis cinerea: 0.005 mM-1 s-1 for dimethylallyl diphosphate (pH 8.7, 30°C) [Haug-Schifferdecker 2010]; 0.005 mM-1 s-1 for 2,7-dihydroxynaphthalene (pH 8.7, 30°C) [Haug-Schifferdecker 2010]
Temperature optimum in Botrytis cinerea: 30 °C (assay at) [Haug-Schifferdecker 2010]
Cloning in Botrytis cinerea: expression in Escherichia coli as a His8-tagged protein [Haug-Schifferdecker 2010]
Names used in Botrytis cinerea: PtfBf [Haug-Schifferdecker 2010]

Protein in Aspergillus terreus NIHH 2624: ptf (Q0CZR3) [Haug-Schifferdecker 2010]
Substrates and products in Aspergillus terreus NIHH 2624: dimethylallyl diphosphate + 2,7-dihydroxynaphthalene -> diphosphate + 2,7-dihydroxy-3-dimethylallylnaphthalene (the enzyme is specific for dimethylallyl diphosphate. No activity with geranyl diphosphate or isopentenyl diphosphate) [Haug-Schifferdecker 2010]; significantly lower level of prenylation activity with dihydrophenazine-1-carboxylic acid as aromatic substrate, and only traces of products are detected with aspulvinone E, flaviolin, or 4-hydroxybenzoic acid. No product is formed with L-tryptophan, L-tyrosine, or 4-hydroxyphenylpyruvate [Haug-Schifferdecker 2010]

Protein in Botrytis cinerea B05.10: studied in [Haug-Schifferdecker 2010]
Substrates and products in Botrytis cinerea B05.10: dimethylallyl diphosphate + 2,7-dihydroxynaphthalene -> diphosphate + 2,7-dihydroxy-3-dimethylallylnaphthalene (the enzyme is specific for dimethylallyl diphosphate. No activity with geranyl diphosphate or isopentenyl diphosphate) [Haug-Schifferdecker 2010]; significantly lower level of prenylation activity with dihydrophenazine-1-carboxylic acid or 4-hydroxybenzoate as aromatic substrate, and only traces of products are detected with aspulvinone E, flaviolin. No product is formed with L-tryptophan, L-tyrosine, or 4-hydroxyphenylpyruvate [Haug-Schifferdecker 2010]

Protein in Sclerotinia sclerotiorum 1980: studied in [Haug-Schifferdecker 2010]
Substrates and products in Sclerotinia sclerotiorum 1980: dimethylallyl diphosphate + 2,7-dihydroxynaphthalene -> diphosphate + 2,7-dihydroxy-3-dimethylallylnaphthalene (the enzyme is specific for dimethylallyl diphosphate. No activity with geranyl diphosphate or isopentenyl diphosphate) [Haug-Schifferdecker 2010]; significantly lower level of prenylation activity with dihydrophenazine-1-carboxylic acid as aromatic substrate, and only traces of products are detected with aspulvinone E, flaviolin, or 4-hydroxybenzoic acid. No product is formed with L-tryptophan, L-tyrosine, or 4-hydroxyphenylpyruvate [Haug-Schifferdecker 2010]

References:
[Haug-Schifferdecker 2010] Haug-Schifferdecker, E.; Arican, D.; Brückner, R.; Heide, L. A new group of aromatic prenyltransferases in fungi, catalyzing a 2,7-dihydroxynaphthalene 3-dimethylallyl-transferase reaction (2010), J. Biol. Chem., 285, 16487-16494.